ricinoleic acid
Homo sapiens, Comparative Toxicogenomics Database, MeSH C030521

Ricinoleic acid analog binds to protein:
- CNR1 (PMID 16406364)

Ricinoleic acid binds to protein:
- PTGDS (PMID 26456343)

Interactions in context:
- ricinoleic acid analog binds to and affects the activity of CNR2 protein (PMID 16406364)
- ricinoleic acid inhibits the reaction [IL4 protein results in increased expression of VCAM1 protein] (PMID 7544037)
- ricinoleic acid analog binds to and affects the activity of TRPV1 protein (PMID 16406364)

Effects on cell and tissue processes:
- ricinoleic acid results in decreased wound healing, spreading of cells, in MCF-7 Cells (PMID 31601896)
- ricinoleic acid results in decreased wound healing, spreading of cells, in MDA-MB-231 Cells (PMID 31601896)
